Caption: Insulin receptor (IR) signal transduction and biased agonism. A, Insulin signaling via IR substrate (IRS) proteins that interact with downstream target proteins to activate phosphoinositide 3-kinase (PI3K) and protein kinase B (AKT) pathways. The Ras/Raf-mediating mitogen-activated protein kinase pathway is critical for proliferative responses. B, Schematic phosphoproteomics workflow. Following exposure of cells to a hormone under 2 conditions (gold and blue), respective lysates are digested with protease(s). Phosphopeptides are identified by liquid chromatography with tandem mass spectrometry. C and D, Biased signaling can be triggered by agonists via subtle differences in ligand-receptor conformations. C, Left, IR-targeted phage-display–derived peptides (purple circle, pentagon, and diamond) () defined potential IR allosteric control sites (, ). Bidirectional horizontal arrow between the tyrosine kinase (TK) domains indicates their proximity on receptor activation. D, IR signaling pathways mediate the divergent downstream outputs. The binding of a ligand can result in unbalanced activation of signaling by enhancing one output and reducing another. In hepatocytes (left) the goal is to minimize lipid synthesis relative to control of glucose output; in cancer cells (right) the goal is to inhibit mitogenicity ().
Paper: New Horizons: Next-Generation Insulin Analogues: Structural Principles and Clinical Goals. Mark A Jarosinski, et al. J Clin Endocrinol Metab. 2022 Apr;107(4):909-928. PMC8947325, F5
Pathway figure: New Horizons: Next-Generation Insulin Analogues: Structural Principles and Clinical Goals
